Pathway figure: Dopamine synthesis pathway
Paper: Dopamine and Levodopa Prodrugs for the Treatment of Parkinson’s Disease. Fatma Haddad, et al. Molecules. 2018 Jan;23(1):40. PMC5943940, Scheme 1
